# Sectm1a
Organism: Mus musculus
Protein name: Secreted and transmembrane protein 1A

Receptors in cell-cell communication lists:
1. Cd7 (T-cell antigen CD7): listed by ConnectomeDB2025, LIANA mouse consensus, NicheNet v1; inferred from the human pair; predicted; PMID 10652336, 24157461, 24211252
2. Tnfrsf18 (Tumor necrosis factor receptor superfamily member 18): listed by ConnectomeDB2025; PMID 32769121